ModelSEED biochemistry: compounds

micacocidin (cpd46385): formula C27H38N3O4S3, charge -1, mass 564.795; SMILES CCCCCc1cccc(O)c1C1=N[C@@H]([C@H]2SC[C@@H]([C@@H](O)C(C)(C)C3=N[C@@](C)(C(=O)[O-])CS3)N2C)CS1; InChIKey GGWOUCUSNYVHOC-QJKBBIFYSA-M; MetaCyc CPD-24481
UDP-3-acetamido-2,3-dideoxy-2-(seryl)amino-alpha-D-glucuronamide (cpd46386): formula C20H31N6O18P2, charge -1, mass 705.442; SMILES CC(=O)N[C@H]1[C@H](O)[C@@H](C(N)=O)O[C@H](OP(=O)([O-])OP(=O)([O-])OC[C@H]2O[C@@H](n3ccc(=O)[nH]c3=O)[C@H](O)[C@@H]2O)[C@@H]1NC(=O)[C@@H]([NH3+])CO; InChIKey JBLUQKNZNUKVHT-FCAKCEGJSA-M; synonyms UDP-Glc(2NSer)(3NAc)AN; MetaCyc CPD-24135; reaction: H2O + ATP + L-Glutamine + UDP-3-acetamido-2-(seryl)amino-2,3-dideoxy-alpha-D-glucuronate => ADP + Phosphate + L-Glutamate + H+ + UDP-3-acetamido-2,3-dideoxy-2-(seryl)amino-alpha-D-glucuronamide (rxn60466)
(1R)-(+)-cis,cis-nepetalactol (cpd46387): formula C10H16O2, charge 0, mass 168.235; SMILES CC1=CO[C@@H](O)[C@H]2[C@@H](C)CC[C@@H]12; InChIKey OJGPEAXUHQRLNC-MIBSWOBISA-N; synonyms (1R,4aR,7S,7aS)--4,7-dimethyl-1,4a,5,6,7,7a-hexahydrocyclopenta[c]pyran-1-ol; MetaCyc CPD-22521
(1S)-(+)-cis,cis-nepetalactol (cpd46388): formula C10H16O2, charge 0, mass 168.235; SMILES CC1=CO[C@H](O)[C@H]2[C@@H](C)CC[C@@H]12; InChIKey OJGPEAXUHQRLNC-LKEDHPFLSA-N; synonyms (1S,4aR,7S,7aS)--4,7-dimethyl-1,4a,5,6,7,7a-hexahydrocyclopenta[c]pyran-1-ol; MetaCyc CPD-22522
(1S)-(+)-cis,trans-nepetalactol (cpd46389): formula C10H16O2, charge 0, mass 168.235; SMILES CC1=CO[C@H](O)[C@H]2[C@@H]1CC[C@@H]2C; InChIKey OJGPEAXUHQRLNC-ZQNVIIHSSA-N; synonyms (1S)-(+)-iridodial lactol; (1S,4aS,7S,7aR)-4,7-dimethyl-1,4a,5,6,7,7a-hexahydrocyclopenta[c]pyran-1-ol; (1S,4aS,7S,7aR)-nepetalactol; MetaCyc CPD-22524
6-O-methyl-beta-D-galacturonate (cpd46392): formula C7H12O7, charge 0, mass 208.168; SMILES COC(=O)[C@H]1O[C@@H](O)[C@H](O)[C@@H](O)[C@H]1O; InChIKey DICCNWCUKCYGNF-SXUWKVJYSA-N; synonyms 6-O-methyl-beta-D-galacturonic acid; MetaCyc CPD-23305
spinosyn E (cpd46393): formula C40H64NO10, charge 1, mass 718.946; SMILES CO[C@@H]1[C@@H](OC)[C@H](C)O[C@@H](O[C@H]2C[C@H]3[C@@H]4C=C5C(=O)[C@H](C)[C@@H](O[C@H]6CC[C@H]([NH+](C)C)[C@@H](C)O6)CCC[C@H](C)OC(=O)C[C@H]5[C@@H]4C=C[C@@H]3C2)[C@@H]1OC; InChIKey UIAITJJURURSIS-ZQJSKHGQSA-O; MetaCyc CPD-25536
UDP-alpha-D-allosamine (cpd46394): formula C15H24N3O16P2, charge -1, mass 564.313; SMILES [NH3+][C@H]1[C@@H](OP(=O)([O-])OP(=O)([O-])OC[C@H]2O[C@@H](n3ccc(=O)[nH]c3=O)[C@H](O)[C@@H]2O)O[C@H](CO)[C@@H](O)[C@H]1O; InChIKey CYKLRRKFBPBYEI-UTCVYIIUSA-M; MetaCyc CPD-24253; reaction: P. gingivalis phosphoglycerol-lipid A (penta-acylated) + UDP-alpha-D-allosamine <=> UDP + H+ + P. gingivalis allosaminyl-phosphoglycerol-lipid A (penta-acylated) (rxn59821)
alpha-L-galactofuranose (cpd46395): formula C6H12O6, charge 0, mass 180.157; SMILES OC[C@H](O)[C@H]1O[C@@H](O)[C@@H](O)[C@@H]1O; InChIKey AVVWPBAENSWJCB-FQJSGBEDSA-N; MetaCyc CPD-25004
beta-L-galactofuranose (cpd46396): formula C6H12O6, charge 0, mass 180.157; SMILES OC[C@H](O)[C@H]1O[C@H](O)[C@@H](O)[C@@H]1O; InChIKey AVVWPBAENSWJCB-XKTQNOIPSA-N; MetaCyc CPD-25005
UDP-2-acetamido-2-deoxy-alpha-D-galacturonamide (cpd46398): formula C17H24N4O17P2, charge -2, mass 618.341; SMILES CC(=O)N[C@H]1[C@@H](OP(=O)([O-])OP(=O)([O-])OC[C@H]2O[C@@H](n3ccc(=O)[nH]c3=O)[C@H](O)[C@@H]2O)O[C@H](C(N)=O)[C@H](O)[C@@H]1O; InChIKey YSURFBWOKYZUIQ-NEWILNOBSA-L; synonyms UDP-D-GalNAcAN; MetaCyc CPD-23870; reaction: UDP-2-acetamido-2-deoxy-alpha-D-galacturonamide + alpha-L-Rha-(1->2)-alpha-L-Rha-(1->3)-alpha-L-Rha-(1->2)-alpha-L-Rha-(1->3)-alpha-D-GlcNAc-PP-Und <=> UDP + H+ + alpha-GalNAcAN-(1->2)-alpha-L-Rha-(1->2)-alpha-L-Rha-(1->3)-alpha-L-Rha-(1->2)-alpha-L-Rha-(1->3)-alpha-D-GlcNAc-PP-Und (rxn60397)
beta-L-xylofuranose (cpd46399): formula C5H10O5, charge 0, mass 150.131; SMILES OC[C@@H]1O[C@H](O)[C@@H](O)[C@@H]1O; InChIKey HMFHBZSHGGEWLO-QTBDOELSSA-N; MetaCyc CPD-25027
alpha-L-xylofuranose (cpd46400): formula C5H10O5, charge 0, mass 150.131; SMILES OC[C@@H]1O[C@@H](O)[C@@H](O)[C@@H]1O; InChIKey HMFHBZSHGGEWLO-SKNVOMKLSA-N; MetaCyc CPD-25026
alpha-L-lyxofuranose (cpd46401): formula C5H10O5, charge 0, mass 150.131; SMILES OC[C@@H]1O[C@@H](O)[C@H](O)[C@@H]1O; InChIKey HMFHBZSHGGEWLO-NRXMZTRTSA-N; MetaCyc CPD-24946
beta-L-lyxofuranose (cpd46402): formula C5H10O5, charge 0, mass 150.131; SMILES OC[C@@H]1O[C@H](O)[C@H](O)[C@@H]1O; InChIKey HMFHBZSHGGEWLO-RSJOWCBRSA-N; MetaCyc CPD-24947
UDP-3-acetamido-2-(glycyl)amino-2,3-dideoxy-alpha-D-mannuronate (cpd46403): formula C19H27N5O18P2, charge -2, mass 675.392; SMILES CC(=O)N[C@H]1[C@H](O)[C@@H](C(=O)[O-])O[C@H](OP(=O)([O-])OP(=O)([O-])OC[C@H]2O[C@@H](n3ccc(=O)[nH]c3=O)[C@H](O)[C@@H]2O)[C@H]1NC(=O)C[NH3+]; InChIKey GAOQBGQNAXTDQV-PPAVVEFBSA-L; synonyms UDP-3-acetamido-2-(glycyl)amino-2,3-dideoxy-alpha-D-mannuronic acid; UDP-Man(2NGly)(3NAc)A; MetaCyc CPD-24134; reaction: UDP-3-acetamido-2-(glycyl)amino-2,3-dideoxy-alpha-D-glucuronate <=> UDP-3-acetamido-2-(glycyl)amino-2,3-dideoxy-alpha-D-mannuronate (rxn59703)
alpha-D-mannofuranose (cpd46404): formula C6H12O6, charge 0, mass 180.157; SMILES OC[C@@H](O)[C@H]1O[C@H](O)[C@@H](O)[C@H]1O; InChIKey AVVWPBAENSWJCB-DVKNGEFBSA-N; MetaCyc CPD-25010
beta-D-mannofuranose (cpd46405): formula C6H12O6, charge 0, mass 180.157; SMILES OC[C@@H](O)[C@H]1O[C@@H](O)[C@@H](O)[C@H]1O; InChIKey AVVWPBAENSWJCB-VFUOTHLCSA-N; MetaCyc CPD-25011
alpha-L-ribofuranse (cpd46406): formula C5H10O5, charge 0, mass 150.131; SMILES OC[C@@H]1O[C@@H](O)[C@@H](O)[C@H]1O; InChIKey HMFHBZSHGGEWLO-NEEWWZBLSA-N; synonyms WURCS=2.0/1,1,0/[a111h-1a_1-4]/1/; alpha-L-Rib; alpha-L-ribofuranose; MetaCyc CPD-24942
alpha-L-ribopyranose (cpd46407): formula C5H10O5, charge 0, mass 150.131; SMILES O[C@@H]1[C@H](O)[C@H](O)OC[C@@H]1O; InChIKey SRBFZHDQGSBBOR-NEEWWZBLSA-N; MetaCyc CPD-24943
beta-L-ribopyranose (cpd46409): formula C5H10O5, charge 0, mass 150.131; SMILES O[C@@H]1[C@H](O)[C@@H](O)OC[C@@H]1O; InChIKey SRBFZHDQGSBBOR-FCAWWPLPSA-N; MetaCyc CPD-24944
beta-L-mannofuranose (cpd46410): formula C6H12O6, charge 0, mass 180.157; SMILES OC[C@H](O)[C@@H]1O[C@H](O)[C@H](O)[C@@H]1O; InChIKey AVVWPBAENSWJCB-QYESYBIKSA-N; MetaCyc CPD-25013
alpha-L-mannofuranose (cpd46411): formula C6H12O6, charge 0, mass 180.157; SMILES OC[C@H](O)[C@@H]1O[C@@H](O)[C@H](O)[C@@H]1O; InChIKey AVVWPBAENSWJCB-MDMQIMBFSA-N; MetaCyc CPD-25012
aldehydo-L-galactose (cpd46413): formula C6H12O6, charge 0, mass 180.157; SMILES O=C[C@@H](O)[C@H](O)[C@H](O)[C@@H](O)CO; InChIKey GZCGUPFRVQAUEE-DPYQTVNSSA-N; MetaCyc CPD-25002
alpha-L-fucofuranose (cpd46414): formula C6H12O5, charge 0, mass 164.158; SMILES C[C@H](O)[C@H]1O[C@@H](O)[C@@H](O)[C@@H]1O; InChIKey AFNUZVCFKQUDBJ-FQJSGBEDSA-N; MetaCyc CPD-25000
beta-L-fucofuranose (cpd46415): formula C6H12O5, charge 0, mass 164.158; SMILES C[C@H](O)[C@H]1O[C@H](O)[C@@H](O)[C@@H]1O; InChIKey AFNUZVCFKQUDBJ-XKTQNOIPSA-N; MetaCyc CPD-25001
aldehydo-L-ribose (cpd46417): formula C5H10O5, charge 0, mass 150.131; SMILES O=C[C@@H](O)[C@@H](O)[C@@H](O)CO; InChIKey PYMYPHUHKUWMLA-MROZADKFSA-N; synonyms (2S,3S,4S)-2,3,4,5-tetrahydroxypentanal; WURCS=2.0/1,1,0/[o111h]/1/; aldehydo-L-ribo-pentose; MetaCyc CPD-24940
alpha-L-glycero-L-galacto-octulonopyranose (cpd46419): formula C8H13O9, charge -1, mass 253.185; SMILES O=C([O-])C(O)[C@@H]1O[C@](O)(CO)[C@@H](O)[C@H](O)[C@@H]1O; InChIKey USABRTHSPMLVPR-FQUPZXJWSA-M; MetaCyc CPD-23435; reaction: keto-L-glycero-L-galacto-octuluronate <=> alpha-L-glycero-L-galacto-octulonopyranose (rxn58899)
keto-L-glycero-L-galacto-octuluronate (cpd46420): formula C8H13O9, charge -1, mass 253.185; SMILES O=C(CO)[C@@H](O)[C@H](O)[C@H](O)[C@@H](O)[C@@H](O)C(=O)[O-]; InChIKey AKBZKMKPMRTZOC-VOQCIKJUSA-M; synonyms (2R,3R,4S,5R,6S)-2,3,4,5,6,8-hexahydroxy-7-oxooctanoate; MetaCyc CPD-23431; reaction: keto-L-glycero-L-galacto-octuluronate <=> alpha-L-glycero-L-galacto-octulonopyranose (rxn58899)
iron(III)-[triglucosyl-enterobactin] complex (cpd46421): formula C48H51FeN3O30, charge -3, mass 1205.78; SMILES O=C1N[C@H]2COC(=O)[C@@H]3COC(=O)[C@H](COC2=O)NC(=O)c2cc([C@@H]4O[C@H](CO)[C@@H](O)[C@H](O)[C@H]4O)cc4c2[O][Fe-3]25([O]c6cc([C@@H]7O[C@H](CO)[C@@H](O)[C@H](O)[C@H]7O)cc1c6[O]2)([O]c1cc([C@@H]2O[C@H](CO)[C@@H](O)[C@H](O)[C@H]2O)cc(c1[O]5)C(=O)N3)[O]4; InChIKey NGIBKEXAETXTKN-KHVROVDPSA-N; synonyms ferric TGE; MetaCyc CPD-21589; reaction: Fe+3 + triglucosyl-enterobactin <=> 6 H+ + iron(III)-[triglucosyl-enterobactin] complex (rxn59997)
D-forosaminopyranose (cpd46422): formula C8H18NO2, charge 1, mass 160.236; SMILES C[C@H]1OC(O)CC[C@@H]1[NH+](C)C; InChIKey OSOMGRACWFYJNS-KVARREAHSA-O; MetaCyc CPD-25547
L-talonate (cpd46423): formula C6H11O7, charge -1, mass 195.149; SMILES O=C([O-])[C@H](O)[C@H](O)[C@H](O)[C@@H](O)CO; InChIKey RGHNJXZEOKUKBD-NRXMZTRTSA-M; synonyms L-talonic acid; MetaCyc CPD-24869
8-azido-3,8-dideoxy-D-manno-2-octulosonate (cpd46424): formula C8H12N3O7, charge -1, mass 262.199; SMILES [N-]=[N+]=NC[C@@H](O)[C@H]1OC(O)(C(=O)[O-])C[C@@H](O)[C@H]1O; InChIKey LZQOXHWQWJIQFU-XMABDTGBSA-M; synonyms 8-azido-3,8-dideoxy-D-manno-oct-2-ulosonic acid; Kdo-N3; MetaCyc CPD-21599
(R)-butane-1,3-diol (cpd46426): formula C4H10O2, charge 0, mass 90.122; SMILES C[C@@H](O)CCO; InChIKey PUPZLCDOIYMWBV-SCSAIBSYSA-N; synonyms (3R)-butane-1,3-diol; MetaCyc CPD-23748; reaction: NAD + (R)-butane-1,3-diol <=> NADH + H+ + (R)-3-hydroxybutanal (rxn59655)
(S)-butane-1,3-diol (cpd46427): formula C4H10O2, charge 0, mass 90.122; SMILES C[C@H](O)CCO; InChIKey PUPZLCDOIYMWBV-BYPYZUCNSA-N; synonyms (3S)-butane-1,3-diol; MetaCyc CPD-23749
chondrillasterone (cpd46428): formula C29H46O, charge 0, mass 410.682; SMILES CC[C@@H](/C=C/[C@@H](C)[C@H]1CC[C@H]2C3=CC[C@H]4CC(=O)CC[C@]4(C)[C@H]3CC[C@]12C)C(C)C; InChIKey DZUAZCZFSVNHEF-LMJWDVFBSA-N; MetaCyc CPD-25304
(+)-trans,trans-nepetalactone (cpd46430): formula C10H14O2, charge 0, mass 166.219; SMILES CC1=COC(=O)[C@@H]2[C@@H](C)CC[C@@H]12; InChIKey ZDKZHVNKFOXMND-CNUIFLNQSA-N; MetaCyc CPD-22365
(-)-cis,trans-nepetalactol (cpd46431): formula C10H16O2, charge 0, mass 168.235; SMILES CC1=CO[C@@H](O)[C@H]2[C@H](C)CC[C@@H]12; InChIKey OJGPEAXUHQRLNC-DOWZNPNQSA-N; synonyms (1R,4aR,7R,7aS)-nepetalactol; (7R)-cis,trans-nepetalactol; MetaCyc CPD-22370; reaction: (R)-8-oxocitronellyl enol => (-)-cis,trans-nepetalactol (rxn59627)
pyridazine (cpd46433): formula C4H4N2, charge 0, mass 80.089; SMILES c1ccnnc1; InChIKey PBMFSQRYOILNGV-UHFFFAOYSA-N; synonyms 1,2-diazine; o-diazine; orthodiazine; MetaCyc CPD-24800
2,5-dimethylpyrazine (cpd46434): formula C6H8N2, charge 0, mass 108.143; SMILES Cc1cnc(C)cn1; InChIKey LCZUOKDVTBMCMX-UHFFFAOYSA-N; synonyms 2,5-dimethyl pyrazine; 2,5-dimethyl-1,4-diazine; 2,5-dimethyl-Pyrazine; 2,5-dimethylparadiazine; 2,5-dimethylpiazine; FEMA 3272; MetaCyc CPD-25880
perillyl alcohol glucoside (cpd46435): formula C16H26O6, charge 0, mass 314.378; SMILES C=C(C)[C@@H]1CC=C(CO[C@@H]2O[C@H](CO)[C@@H](O)[C@H](O)[C@H]2O)CC1; InChIKey YUTAFQVKXLDYFG-YTQIUSBHSA-N; MetaCyc CPD-23490
1-O-beta-D-glucopyranosyl-D-sorbitol (cpd46439): formula C12H24O11, charge 0, mass 344.315; SMILES OC[C@H](O)[C@@H](O)[C@H](O)[C@H](O)CO[C@H]1O[C@H](CO)[C@@H](O)[C@H](O)[C@H]1O; InChIKey SERLAGPUMNYUCK-YJOKQAJESA-N; synonyms 6-O-alpha-D-glucopyranosyl-D-glucitol; WURCS=2.0/2,2,1/[h2122h][a2122h-1a_1-5]/1-2/a6-b1; alpha-D-Glcp-(1->6)-D-Glc-OH; alpha-D-Glcp-(1->6)-D-glucitol; MetaCyc CPD-25745
palatinitol (cpd46440): formula C12H24O11, charge 0, mass 344.315; SMILES OCC(O)[C@@H](O)[C@H](O)[C@H](O)CO[C@H]1O[C@H](CO)[C@@H](O)[C@H](O)[C@H]1O; InChIKey SERLAGPUMNYUCK-BLEZHGCXSA-N; synonyms 1-O-beta-D-glucopyranosyl-D-arabino-hexitol; 6-O-alpha-D-glucopyranosido-D-arabino-hexitol; alpha--D-glucopyranosido-(1,6)-D-arabino-hexitol; MetaCyc CPD-25744
4beta,14alpha-dimethyl-9beta,19-cyclo-5alpha-cholest-24-en-3-one (cpd46443): formula C29H46O, charge 0, mass 410.682; SMILES CC(C)=CCC[C@@H](C)[C@H]1CC[C@@]2(C)[C@@H]3CC[C@H]4[C@@H](C)C(=O)CCC45CC35CC[C@]12C; InChIKey DNRVHCHSZDHKIM-CAVDHDOHSA-N; MetaCyc CPD-21726